# Pipethanate ethobromide (JAN)
KEGG drug D01987
Also called: Panpurol (TN)

Properties
* Formula: C23H30NO3. Br
* Exact mass: 447.1409
* Mol weight: 448.39

Efficacy
* Antispasmodic, Muscarinic acetylcholine receptor antagonist

Targets
* muscarinic cholinergic receptor

Pathways of the targets
* Neuroactive ligand-receptor interaction (hsa04080)
* Cholinergic synapse (hsa04725)
* Gastric acid secretion (hsa04971)

Classification
* Target-based classification of drugs > G Protein-coupled receptors > Rhodopsin family > Acetylcholine (muscarinic) > CHRM

Cross-references
* CAS: 23182-46-9
* PubChem: 7849049
* LigandBox: D01987
* J-GLOBAL: J244.002D
